Organism: Escherichia coli K-12 MG1655
EC: 5.1.3.4
General function: Involved in metal ion binding
Specific function: L-ribulose 5-phosphate = D-xylulose 5- phosphate

## Pathways
Ascorbate and aldarate metabolism (ec00053); Metabolic pathways (eco01100); Microbial metabolism in diverse environments (ec01120); Pentose and glucuronate interconversions (ec00040)

## Reactions
L-Ribulose 5-phosphate => Xylulose 5-phosphate (PMID 22102590)

## Metabolites
L-Ribulose 5-phosphate; Xylulose 5-phosphate

## Gene Ontology
Function: binding; catalytic activity; cation binding; ion binding; isomerase activity; L-ribulose-phosphate 4-epimerase activity; metal ion binding; racemase and epimerase activity; racemase and epimerase activity, acting on carbohydrates and derivatives; transition metal ion binding; zinc ion binding
Process: alcohol metabolic process; arabinose catabolic process; L-arabinose catabolic process; metabolic process; monosaccharide metabolic process; pentose catabolic process; pentose metabolic process; small molecule metabolic process

## References
PMID 8520491, PMID 9278503, PMID 2217198, PMID 2261080, PMID 16738553, PMID 2034216, PMID 3549454, PMID 4879898, PMID 11732895, PMID 2251150, PMID 1630901

Protein: L-ribulose-5-phosphate 4-epimerase (araD, b0061, UniProt P08203); also called Phosphoribulose isomerase